cis-indole-2,3-dihydrodiol (cpd22701) in ModelSEED biochemistry

formula C8H9NO2, charge 0, mass 151.0; SMILES O[C@@H]1c2ccccc2N[C@@H]1O; InChIKey MLCFNGQWWKZFBD-HTQZYQBOSA-N

MetaCyc CPD-10523

Formed in:
- 2 NADH + O2 + indol => 2 NAD + cis-indole-2,3-dihydrodiol (rxn25857)
- NADH + O2 + H+ + indol => NAD + cis-indole-2,3-dihydrodiol (rxn44294)
Consumed in:
- cis-indole-2,3-dihydrodiol => H2O + Indoxyl (rxn25856)